# Fenothiocarb
KEGG compound C11084

Properties:
* Formula: C13H19NO2S
* Exact mass: 253.1137
* Mol weight: 253.36

Classification:
* Pesticides > Pesticides > Insecticides > Acaricides

Cross-references:
* CAS: 62850-32-2
* PubChem: 13266
* NIKKAJI: J134.907D
